# C5a-C6a:N1a+*-*+O6a:C1a+O5a-C1a+O6a
KEGG reaction class RC01313 (atom-type changes at the reaction centre, the different atoms and the matched atoms)

## Substrate-product pairs
* Acetate / Acetamide

## Reactions
* Acetamide + H2O <=> Acetate + Ammonia (R00321)
